EC 4.1.1.84: D-dopachrome decarboxylase (BRENDA)
Reaction: D-dopachrome = 5,6-dihydroxyindole + CO2
Class: Lyases > Carbon-carbon lyases > Carboxy-lyases
Synonyms: D-dopachrome tautomerase, D-DT, D-tautomerase, DDT, phenylpyruvate tautomerase

Protein in Homo sapiens: DDT (P30046) [Nishihira 1998, Sugimoto 1999, Sugimoto 1997, Coleman 2008, Song 2021, Li 2018, Xiao 2022]; studied in [Bjoerk 1996, Garai 2009]; DDT (P30046) (UVB-induced) [Sonesson 2003]
Substrates and products in Homo sapiens: D-dopachrome -> 5,6-dihydroxyindole + CO2 [Nishihira 1998, Bjoerk 1996, Sonesson 2003]; 4-chlorophenylpyruvate -> 4-chlorophenylpyruvate [Xiao 2022]; 4-hydroxyphenylpyruvate -> 4-hydroxyphenylpyruvate [Xiao 2022]; 4-methoxyphenylpyruvate -> 4-methoxyphenylpyruvate [Xiao 2022]; Phenylpyruvate -> Phenylpyruvate [Xiao 2022]
Inhibitors (-) in Homo sapiens: no inhibition by serum or plasma [Bjoerk 1996]; (R)-2-amino-4-methyl-N-(1-(naphthalen-1-yl)ethyl)-5-(3-(trifluoromethyl)phenyl)thiophene-3-carboxamide [Xiao 2022]; (R)-5-methyl-3-(1-(naphthalen-1-yl)ethyl)-6-(3-(trifluoromethyl)-phenyl)thieno[2,3-d]pyrimidine-2,4(1H,3H)-dione (suppresses the proliferation of non-small cell lung cancer cells in two-dimensional and three-dimensional cell cultures, low micromolar level potency for inhibition of both MIF2 tautomerase activity and cancer cell proliferation) [Xiao 2022]; (S)-5-methyl-3-(1-(naphthalen-1-yl)ethyl)-6-(3-(trifluoromethyl)-phenyl)thieno[2,3-d]pyrimidine-2,4(1H,3H)-dione [Xiao 2022]; 2-amino-4-methyl-N-[(naphthalen-1-yl)methyl]-5-(3-(trifluoromethyl)phenyl)thiophene-3-carboxamide [Xiao 2022]; 3-benzyl-5-methyl-6-(3-(trifluoromethyl)phenyl)thieno[2,3-d]-pyrimidine-2,4(1H,3H)-dione [Xiao 2022]; 3-benzyl-6-(2,4-dichlorophenyl)-5-methylthieno[2,3-d]-pyrimidine-2,4(1H,3H)-dione [Xiao 2022]; 3-benzyl-6-(3,4-dichlorophenyl)-5-methylthieno[2,3-d]-pyrimidine-2,4(1H,3H)-dione [Xiao 2022]; 5-methyl-3-(naphthalen-1-ylmethyl)-6-(3-(trifluoromethyl)-phenyl)thieno[2,3-d]pyrimidine-2,4(1H,3H)-dione [Xiao 2022]; 6-(4-chlorophenyl)-2-(3-methoxybenzyl)-5-methylthieno[2,3-d]-pyrimidin-4(1H)-one [Xiao 2022]; 6-(4-chlorophenyl)-5-methyl-3-(4-(trifluoromethyl)benzyl)-thieno[2,3-d]pyrimidine-2,4(1H,3H)-dione [Xiao 2022]; 6-(benzo[d][1,3]dioxol-5-yl)-3-benzyl-5-methylthieno[2,3-d]-pyrimidine-2,4(1H,3H)-dione [Xiao 2022]
IC50 in Homo sapiens: 0.00081 mM for 5-methyl-3-(naphthalen-1-ylmethyl)-6-(3-(trifluoromethyl)-phenyl)thieno[2,3-d]pyrimidine-2,4(1H,3H)-dione (pH 6.0, 22°C) [Xiao 2022]; 0.001 mM for (R)-5-methyl-3-(1-(naphthalen-1-yl)ethyl)-6-(3-(trifluoromethyl)-phenyl)thieno[2,3-d]pyrimidine-2,4(1H,3H)-dione (pH 6.0, 22°C) [Xiao 2022]; 0.0017 mM for 3-benzyl-5-methyl-6-(3-(trifluoromethyl)phenyl)thieno[2,3-d]-pyrimidine-2,4(1H,3H)-dione (pH 6.0, 22°C) [Xiao 2022]; 0.0019 mM for 3-benzyl-6-(3,4-dichlorophenyl)-5-methylthieno[2,3-d]-pyrimidine-2,4(1H,3H)-dione (pH 6.0, 22°C) [Xiao 2022]; 0.0025 mM for (S)-5-methyl-3-(1-(naphthalen-1-yl)ethyl)-6-(3-(trifluoromethyl)-phenyl)thieno[2,3-d]pyrimidine-2,4(1H,3H)-dione (pH 6.0, 22°C) [Xiao 2022]; 0.0026 mM for 2-amino-4-methyl-N-[(naphthalen-1-yl)methyl]-5-(3-(trifluoromethyl)phenyl)thiophene-3-carboxamide (pH 6.0, 22°C) [Xiao 2022]; 0.0035 mM for 3-benzyl-6-(2,4-dichlorophenyl)-5-methylthieno[2,3-d]-pyrimidine-2,4(1H,3H)-dione (pH 6.0, 22°C) [Xiao 2022]; 0.0042 mM for (R)-2-amino-4-methyl-N-(1-(naphthalen-1-yl)ethyl)-5-(3-(trifluoromethyl)phenyl)thiophene-3-carboxamide (pH 6.0, 22°C) [Xiao 2022]; 0.0043 mM for 6-(4-chlorophenyl)-2-(3-methoxybenzyl)-5-methylthieno[2,3-d]-pyrimidin-4(1H)-one (pH 6.0, 22°C) [Xiao 2022]; 0.0046 mM for 6-(benzo[d][1,3]dioxol-5-yl)-3-benzyl-5-methylthieno[2,3-d]-pyrimidine-2,4(1H,3H)-dione (pH 6.0, 22°C) [Xiao 2022]; 0.0048 mM for 6-(4-chlorophenyl)-5-methyl-3-(4-(trifluoromethyl)benzyl)-thieno[2,3-d]pyrimidine-2,4(1H,3H)-dione (pH 6.0, 22°C) [Xiao 2022]
KM in Homo sapiens: 0.42 mM for D-dopachrome (25°C, pH 6.5, wild type enzyme) [Nishihira 1998]; 0.44 mM for D-dopachrome (25°C, pH 6.5, P1A mutant) [Nishihira 1998]; 2.17 mM for 4-chlorophenylpyruvate (pH 6.2, 23°C) [Xiao 2022]; 2.4 mM for phenylpyruvate (pH 6.2, 23°C) [Xiao 2022]; 3.6 mM for 4-hydroxyphenylpyruvate (pH 6.2, 23°C) [Xiao 2022]; 6.7 mM for 4-methoxyphenylpyruvate (pH 6.2, 23°C) [Xiao 2022]
kcat in Homo sapiens: 2-8 s-1 for 4-methoxyphenylpyruvate (pH 6.2, 23°C) [Xiao 2022]; 13 s-1 for 4-hydroxyphenylpyruvate (pH 6.2, 23°C) [Xiao 2022]; 68 s-1 for 4-chlorophenylpyruvate (pH 6.2, 23°C) [Xiao 2022]; 132 s-1 for phenylpyruvate (pH 6.2, 23°C) [Xiao 2022]
kcat/KM in Homo sapiens: 3.7 mM-1 s-1 for 4-hydroxyphenylpyruvate (pH 6.2, 23°C) [Xiao 2022]; 4.3 mM-1 s-1 for 4-methoxyphenylpyruvate (pH 6.2, 23°C) [Xiao 2022]; 32 mM-1 s-1 for 4-chlorophenylpyruvate (pH 6.2, 23°C) [Xiao 2022]; 55 mM-1 s-1 for phenylpyruvate (pH 6.2, 23°C) [Xiao 2022]
Specific activity in Homo sapiens: 100 µmol/min/mg (25°C, pH 6.5, wild type enzyme) [Nishihira 1998]
Function in Homo sapiens: physiological function (DDT promotes proliferation of and prevents staurosporine-induced apoptosis in A-549 lung epithelial cells. DDT also stimulates growth of primary alveolar epithelial cells. DDT treatment results in significantly more and larger murine and human alveolar organoids compared to untreated controls. The anti-apoptotic effect of DDT and DDT-induced organoid growth are inhibited in the presence of an ACKR3-blocking nanobody. DDT complexes with ACKR3. DDT can activate the PI3K-Akt pathway which is enhanced in ACKR3-overexpressing cells) [Song 2021]
Expression in Homo sapiens: down-regulated (atractylenolide 1 stimulates autophagic flux to downregulate expression of D-dopachrome tautomerase. Deacetylation of p53 is pivotal for the induction of autophagic flux) [Li 2018]
Localisation in Homo sapiens: soluble [Bjoerk 1996]
Source tissue in Homo sapiens: A-549 cell (lung adenocarcinoma cell line) [Coleman 2008]; A-549 cell [Song 2021]; lung (DDT is expressed by ATII cells in lung tissue) [Song 2021]
Variants in Homo sapiens: P1A (enzyme activity extremely decreased) [Nishihira 1998]
Subunits in Homo sapiens: x * 13000, SDS-PAGE [Nishihira 1998]; trimer (homotrimer, crystallization data) [Sugimoto 1999]; dimer (and trimer, crystallization data) [Sugimoto 1997]; trimer (and dimer, crystallization data) [Sugimoto 1997]
Molecular weight in Homo sapiens: 13000 Da (x * 13000, SDS-PAGE) [Nishihira 1998]
Crystal structure in Homo sapiens: dimeric and trimeric enzyme and its selenomethyl derivative [Sugimoto 1997]
Cloning in Homo sapiens: cDNA of 566 base pairs, expressed in Escherichia coli [Nishihira 1998]
Application in Homo sapiens: medicine (strong correlation and covariation of enzyme activity with macrophage migration inhibitory factor, MIF, upon UVB-induction) [Sonesson 2003]; medicine (DDT promotes A-549 epithelial cell proliferation and protects them from apoptosis. DDT mediates its anti-apoptotic effects through ACKR3 in A-549 epithelial cells) [Song 2021]; medicine (atractylenolide 1 reduces intestinal adenoma formation through activating autophagy machinery to downregulate D-dopachrome tautomerase) [Li 2018]
Names used in Homo sapiens: D-dopachrome tautomerase [Nishihira 1998, Coleman 2008, Li 2018]; D-tautomerase (distinct from EC 5.3.3.12, dopachrome isomerase, and from EC 5.3.2.1, phenylpyruvate tautomerase or MIF) [Sugimoto 1999]; D-DT [Coleman 2008]; DDT [Song 2021, Li 2018, Xiao 2022]; MIF2 [Xiao 2022]

Protein in Rattus norvegicus: Ddt (P80254) [Odh 1993, Yoshida 1997, Li 2022, Ji 2021]; studied in [Rosengren 1997]; adult male Wistar rats [Hiyoshi 2009]
Reaction and mechanism in Rattus norvegicus: D-dopachrome = 5,6-dihydroxyindole + CO2 (animal experiments with CCl4 injections, results suggest that the increase in DDT is a response to liver damage, accelerates melanin biosynthesis and protects the liver from oxidative stress induced by CCl4) [Hiyoshi 2009]
Substrates and products in Rattus norvegicus: D-dopachrome -> 5,6-dihydroxyindole + CO2 [Odh 1993, Yoshida 1997, Rosengren 1997]; no substrates are: L-dopachrome, dopaminochrome, L-alpha-methyldopachrome, D-alpha-methyldopachrome [Odh 1993]; 4-hydroxyphenylpyruvate -> 4-hydroxyphenylpyruvate (enol form; product: keto form) [Rosengren 1997]; indole-3-pyruvate -> indole-3-pyruvate (enol form; product: keto form) [Rosengren 1997]; Phenylpyruvate -> Phenylpyruvate (enol form; product: keto form) [Rosengren 1997]
Inhibitors (-) in Rattus norvegicus: 4-hydroxyphenylpyruvate (competitive) [Rosengren 1997]; 4-(3-carboxyphenyl)-2,5-pyridinedicarboxylic acid (specifically inhibits DDT-induced PGE2 production in astrocytes) [Ji 2021]; 4-iodo-6-phenylpyrimidine (inhibition of DDT is efficient in attenuating DDT-induced astrocyte production of PGE2 following spinal cord injury) [Ji 2021]
KM in Rattus norvegicus: 1.5 mM for D-dopachrome (pH 6.0, 25°C) [Odh 1993]
Specific activity in Rattus norvegicus: 0.5 µmol/min/mg (pH 6.0, 25°C) [Odh 1993]
Function in Rattus norvegicus: physiological function (DDT protein levels are significantly elevated within neurons and astrocytes following spinal cord injury. Recombinant DDT is efficient in inducing the production of inflammatory cytokines from astrocytes through interaction with CD74 receptor. Activation of mitogen-activated protein kinases and NF-kappaB is essential for the transduction of DDT signaling) [Li 2022]; physiological function (recombinant DDT is able to activate the COX2/PGE2 signal pathway of astrocytes through CD74 receptor, the intracellular activation of mitogen-activated protein kinases is involved in the regulation of DDT action. Inhibition of DDT promotes the recovery of motor function following spinal cord injury) [Ji 2021]
Localisation in Rattus norvegicus: soluble [Odh 1993]; cytosol [Rosengren 1997]
Source tissue in Rattus norvegicus: liver [Hiyoshi 2009]; astrocyte [Li 2022]; neuron [Li 2022]; spinal cord [Li 2022]; astrocyte (DDT is inducibly expressed within astrocytes and neurons, rather than in microglia following spinal cord contusion) [Ji 2021]; neuron (DDT is inducibly expressed within astrocytes and neurons, rather than in microglia following spinal cord contusion) [Ji 2021]; spinal cord (DDT is inducibly expressed within astrocytes and neurons, rather than in microglia following spinal cord contusion) [Ji 2021]
Subunits in Rattus norvegicus: trimer (3 * 12000, SDS-PAGE) [Odh 1993]; trimer (3 * 12500, SDS-PAGE) [Yoshida 1997]
Molecular weight in Rattus norvegicus: 12000 Da (3 * 12000, SDS-PAGE) [Odh 1993]; 37000 Da (gel filtration) [Odh 1993, Yoshida 1997]; 12500 Da (3 * 12500, SDS-PAGE) [Yoshida 1997]; 13130 Da (calculated) [Hiyoshi 2009]
pH optimum in Rattus norvegicus: 6-9 (broad) [Odh 1993]
pI in Rattus norvegicus: 6.09 (calculated) [Hiyoshi 2009]
Thermal stability in Rattus norvegicus: 45 °C (5 min, loss of activity) [Odh 1993]
Storage in Rattus norvegicus: -20°C, pH 5.5-9.0, several weeks, stable [Odh 1993]; 25°C, overnight, stable [Odh 1993]
Application in Rattus norvegicus: medicine (DDT may be candidates for key enzymes to protect the liver from oxidative stress induced by various causes) [Hiyoshi 2009]
Names used in Rattus norvegicus: phenylpyruvate tautomerase (identical with phenylpyruvate tautomerase, EC 5.3.2.1) [Rosengren 1997]; D-dopachrome tautomerase [Hiyoshi 2009]; DDT [Hiyoshi 2009, Ji 2021]

Protein in Mus musculus: Ddt (O35215) [Kuriyama T.;Fujinaga M.;Koda T.;Nishihira J. 1998, Coleman 2008, Yoshihisa 2021, Li 2018]
Function in Mus musculus: physiological function (chronic UVB exposure accelerates tumor development in DDT overexpressing mice, with a higher incidence of tumors observed in DDT overexpressing mice than in wild-type mice. In DDT overexpressing irradiated mouse keratinocytes, the p53, PUMA, and Bax expression is lower than that in wild-type) [Yoshihisa 2021]
Source tissue in Mus musculus: fibroblast (murine embryonic fibroblast) [Coleman 2008]; keratinocyte [Yoshihisa 2021]
Application in Mus musculus: medicine (DDT is associated with UVB-induced skin tumorigenesis. DDT overexpression exerts p53-antagonizing effects and inhibits the apoptosis signaling pathway) [Yoshihisa 2021]; medicine (atractylenolide 1 reduces intestinal adenoma formation through activating autophagy machinery to downregulate D-dopachrome tautomerase. Atractylenolide 1 stimulates autophagic flux through downregulating acetylation of p53) [Li 2018]
Names used in Mus musculus: D-dopachrome tautomerase [Coleman 2008, Li 2018]; D-DT [Coleman 2008]; DDT [Yoshihisa 2021, Li 2018]

Protein in Lateolabrax japonicus: studied in [Xu 2020]
Function in Lateolabrax japonicus: physiological function (treatment with a DDT-specific antibody induces themigration of monocytes/macrophages and lymphocytes both in vitro and in vivo, without significant influence on the migration of neutrophils. Recombinant DDT exhibits chemotactic activity for lipopolysaccharide-stimulated M1-type monocytes/macrophages in vitro) [Xu 2020]
Expression in Lateolabrax japonicus: down-regulated (upon infection with Vibrio harveyi, DDT transcripts are significantly downregulated in liver, spleen, and head kidney) [Xu 2020]
Source tissue in Lateolabrax japonicus: liver (highest expression level) [Xu 2020]; transcripts are detected in all tested tissues [Xu 2020]
Subunits in Lateolabrax japonicus: x * 12700, calculated from sequence [Xu 2020]
pI in Lateolabrax japonicus: 6.8 (calculated from sequence) [Xu 2020]
Names used in Lateolabrax japonicus: DDT [Xu 2020]; MBL1 [Xu 2020]

Protein in Bos taurus: studied in [Bjoerk 1996]
Substrates and products in Bos taurus: D-dopachrome -> 5,6-dihydroxyindole + CO2 [Bjoerk 1996]

References:
[Odh 1993] Odh, G.; Hindemith, A.; Rosengren, A-M.; Rosengren, E.; Rorsman, H. Isolation of a new tautomerase monitored by the conversion of D-dopachrome to 5,6-dihydroxyindole (1993), Biochem. Biophys. Res. Commun., 197, 619-624.
[Nishihira 1998] Nishihira, J.; Fujinaga, M.; Kuriyama, T.; Suzuki, M.; Sugimoto, H.; Nakagawa, A.; Tanaka, I.; Sakai, M. Molecular cloning of human D-dopachrome tautomerase cDNA: N-terminal proline is essential for enzyme activation (1998), Biochem. Biophys. Res. Commun., 243, 538-544.
[Yoshida 1997] Yoshida, H.; Nishihira, J.; Suzuki, M.; Hikichi, K. NMR characterization of physicochemical properties of rat D-dopachrome tautomerase (1997), Biochem. Mol. Biol. Int., 42, 891-899.
[Sugimoto 1999] Sugimoto, H.; Taniguchi, M.; Nakagawa, A.; Tanaka, I.; Suzuki, M.; Nishihira, J. Crystal structure of human D-dopachrome tautomerase, a homologue of macrophage migration inhibitory factor, at 1.54 A resolution (1999), Biochemistry, 38, 3268-3279.
[Kuriyama T.;Fujinaga M.;Koda T.;Nishihira J. 1998] Kuriyama T.;Fujinaga M.;Koda T.;Nishihira J. Cloning of the mouse gene for D-dopachrome tautomerase. (1998), Biochim. Biophys. Acta, 1388, 506-512.
[Bjoerk 1996] Bjoerk, P.; Aman, P.; Hindemith, A.; Odh, G.; Jacobsson, L.; Rosengren, E.; Rorsman, H. A new enzyme activity in human blood cells and isolation of the responsible protein (D-dopachrome tautomerase) from erythrocytes (1996), Eur. J. Haematol., 57, 254-256.
[Sonesson 2003] Sonesson, B.; Rosengren, E.; Hansson, A.S.; Hansson, C. UVB-induced inflammation gives increased d-dopachrome tautomerase activity in blister fluid which correlates with macrophage migration inhibitory factor (2003), Exp. Dermatol., 12, 278-282.
[Sugimoto 1997] Sugimoto, H.; Taniguchi, M.; Nakagawa, A.; Tanaka, I.; Suzuki, M.; Nishihira, J. Crystallization and preliminary x-ray analysis of human D-dopachrome tautomerase (1997), J. Struct. Biol., 120, 105-108.
[Rosengren 1997] Rosengren, E.; Thelin, S.; Aman, P.; Hansson, C.; Jacobsson, L.; Rorsman, H. The protein catalysing the conversion of D-dopachrome to 5,6-dihydroxyindole is a phenylpyruvate tautomerase (EC 5.3.2.1) (1997), Melanoma Res., 7, 517-518.
[Coleman 2008] Coleman, A.M.; Rendon, B.E.; Zhao, M.; Qian, M.W.; Bucala, R.; Xin, D.; Mitchell, R.A. Cooperative regulation of non-small cell lung carcinoma angiogenic potential by macrophage migration inhibitory factor and its homolog, D-dopachrome tautomerase (2008), J. Immunol., 181, 2330-2337.
[Hiyoshi 2009] Hiyoshi, M.; Konishi, H.; Uemura, H.; Matsuzaki, H.; Tsukamoto, H.; Sugimoto, R.; Takeda, H.; Dakeshita, S.; Kitayama, A.; Takami, H.; Sawachika, F.; Kido, H.; Arisawa, K. D-Dopachrome tautomerase is a candidate for key proteins to protect the rat liver damaged by carbon tetrachloride (2009), Toxicology, 255, 6-14.
[Garai 2009] Garai, J.; Lorand, T. Macrophage migration inhibitory factor (MIF) tautomerase inhibitors as potential novel anti-inflammatory agents: current developments (2009), Curr. Med. Chem., 16, 1091-1114.
[Li 2022] Li, H.; He, B.; Zhang, X.; Hao, H.; Yang, T.; Sun, C.; Song, H.; Wang, Y.; Zhou, Y.; Zhu, Z.; Hu, Y.; Wang, Y. D-dopachrome tautomerase drives astroglial inflammation via NF-kappaB signaling following spinal cord injury (2022), Cell Biosci., 12, 128.
[Song 2021] Song, S.; Liu, B.; Habibie, H.; van den Bor, J.; Smit, M.J.; Gosens, R.; Wu, X.; Brandsma, C.A.; Cool, R.H.; Haisma, H.J.; Poelarends, G.J.; Melgert, B.N. D-dopachrome tautomerase contributes to lung epithelial repair via atypical chemokine receptor 3-dependent Akt signaling (2021), EBioMedicine, 68, 103412.
[Yoshihisa 2021] Yoshihisa, Y.; Rehman, M.U.; Andoh, T.; Tabuchi, Y.; Makino, T.; Shimizu, T. Overexpression of D-dopachrome tautomerase increases ultraviolet B irradiation-induced skin tumorigenesis in mice (2021), FASEB J., 35, e21671.
[Li 2018] Li, L.; Jing, L.; Wang, J.; Xu, W.; Gong, X.; Zhao, Y.; Ma, Y.; Yao, X.; Sun, X. Autophagic flux is essential for the downregulation of D-dopachrome tautomerase by atractylenolide I to ameliorate intestinal adenoma formation (2018), J. Cell Commun. Signal., 12, 689-698.
[Xiao 2022] Xiao, Z.; Osipyan, A.; Song, S.; Chen, D.; Schut, R.A.; van Merkerk, R.; van der Wouden, P.E.; Cool, R.H.; Quax, W.J.; Melgert, B.N.; Poelarends, G.J.; Dekker, F.J. Thieno[2,3-d]pyrimidine-2,4(1H,3H)-dione derivative inhibits D-dopachrome tautomerase activity and suppresses the proliferation of non-small cell lung cancer cells (2022), J. Med. Chem., 65, 2059-2077.
[Ji 2021] Ji, H.; Zhang, Y.; Chen, C.; Li, H.; He, B.; Yang, T.; Sun, C.; Hao, H.; Zhang, X.; Wang, Y.; Zhou, Y.; Zhu, Z.; Hu, Y.; Li, A.; Guo, A.; Wang, Y. D-dopachrome tautomerase activates COX2/PGE2 pathway of astrocytes to mediate inflammation following spinal cord injury (2021), J. Neuroinflammation, 18, 130.
[Xu 2020] Xu, F.; Li, M.Y.; Chen, J. D-dopachrome tautomerase from Japanese sea bass ( Lateolabrax japonicus) is a chemokine-like cytokine and functional homolog of macrophage migration inhibitory factor (2020), Zool. Res., 41, 39-50.